Murein Biosynthesis in Escherichia coli O83:H1 str. NRG 857C
Subsystem of iNRG857_1313, a genome-scale metabolic model of Escherichia coli O83:H1 str. NRG 857C. It holds 15 reactions and 10 genes.

1. Murein polymerizing transglycosylase (MPTG)
   2 Undecaprenyl-diphospho-N-acetylmuramoyl-(N-acetylglucosamine)-L-ala-D-glu-meso-2,6-diaminopimeloyl-D-ala-D-ala [cytosol] -> 2 H+ [cytosol] + Two linked disacharide pentapeptide murein units (uncrosslinked, middle of chain) [periplasm] + 2 Undecaprenyl diphosphate [cytosol]
   Genes: (mrcA and NRG857_05155) or (mrcB and NRG857_05155) or (NRG857_05155 and NRG857_12535)
   MetaNetX MNXR143249

2. Murein crosslinking transpeptidase 1A:(A2pm->D-ala) (periplasm) (MCTP1App)
   Two linked disacharide pentapeptide murein units (uncrosslinked, middle of chain) -> D-Alanine + Two disacharide linked murein units, pentapeptide crosslinked tetrapeptide (A2pm->D-ala) (middle of chain)  (periplasm)
   Genes: NRG857_00430 or NRG857_02890 or mrcB or mrcA
   MetaNetX MNXR101426

3. Murein D,D-carboxypeptidase (murein5px4p) (periplasm) (MDDCP1pp), EC 3.4.16.4
   H2O + Two disacharide linked murein units, pentapeptide crosslinked tetrapeptide (A2pm->D-ala) (middle of chain) -> D-Alanine + Two disacharide linked murein units, tetrapeptide corsslinked tetrapeptide (A2pm->D-ala) (middle of chain)  (periplasm)
   Genes: NRG857_02875 or NRG857_15780 or NRG857_03775 or dacD
   MetaNetX MNXR143206

4. Murein L,D-carboxypeptidase (murein5px4p) (periplasm) (MLDCP1App), EC 3.4.17.13
   H2O + Two disacharide linked murein units, pentapeptide crosslinked tetrapeptide (A2pm->D-ala) (middle of chain) -> D-Alanyl-D-alanine + Two disacharide linked murein units, tripeptide crosslinked tetrapeptide (A2pm->D-ala) (middle of chain)  (periplasm)
   MetaNetX MNXR143237

5. Murein crosslinking transpeptidase 1B:(A2pm->A2pm) (periplasm) (MCTP1Bpp)
   Two linked disacharide pentapeptide murein units (uncrosslinked, middle of chain) -> D-Alanyl-D-alanine + Two disacharide linked murein units, pentapeptide corsslinked tripeptide (A2pm->A2pm) (middle of chain)  (periplasm)
   Genes: mrcB or mrcA
   MetaNetX MNXR143204

6. Murein L,D-carboxypeptidase (murein5px3p) (periplasm) (MLDCP3App), EC 3.4.17.13
   H2O + Two disacharide linked murein units, pentapeptide corsslinked tripeptide (A2pm->A2pm) (middle of chain) -> D-Alanyl-D-alanine + Two disacharide linked murein units, tripeptide crosslinked tripeptide (A2pm->A2pm) (middle of chain)  (periplasm)
   MetaNetX MNXR143241

7. Murein D,D-carboxypeptidase (murein5p5p) (periplasm) (MDDCP3pp), EC 3.4.16.4
   H2O + Two linked disacharide pentapeptide murein units (uncrosslinked, middle of chain) -> D-Alanine + Two linked disacharide pentapeptide and tetrapeptide murein units (uncrosslinked, middle of chain)  (periplasm)
   Genes: NRG857_02875 or NRG857_15780 or NRG857_03775 or dacD
   MetaNetX MNXR101431

8. Murein D,D-carboxypeptidase (murein5p4p) (periplasm) (MDDCP4pp), EC 3.4.16.4
   H2O + Two linked disacharide pentapeptide and tetrapeptide murein units (uncrosslinked, middle of chain) -> D-Alanine + Two linked disacharide tetrapeptide murein units (uncrosslinked, middle of chain)  (periplasm)
   Genes: NRG857_02875 or NRG857_15780 or NRG857_03775 or dacD
   MetaNetX MNXR143208

9. Murein L,D-carboxypeptidase (murein4p4p) (periplasm) (MLDCP1Bpp), EC 3.4.17.13
   H2O + Two linked disacharide tetrapeptide murein units (uncrosslinked, middle of chain) -> D-Alanine + Two linked disacharide tetrapeptide and tripeptide murein units (uncrosslinked, middle of chain)  (periplasm)
   MetaNetX MNXR143238

10. Murein L,D-carboxypeptidase (murein4p3p) (periplasm) (MLDCP2Bpp), EC 3.4.17.13
   H2O + Two linked disacharide tetrapeptide and tripeptide murein units (uncrosslinked, middle of chain) -> D-Alanine + Two linked disacharide tripeptide murein units (uncrosslinked, middle of chain)  (periplasm)
   MetaNetX MNXR143240

11. Murein L,D-carboxypeptidase (murein5p5p) (periplasm) (MLDCP2App), EC 3.4.17.13
   H2O + Two linked disacharide pentapeptide murein units (uncrosslinked, middle of chain) -> D-Alanyl-D-alanine + Two linked disacharide pentapeptide and tripeptide murein units (uncrosslinked, middle of chain)  (periplasm)
   MetaNetX MNXR143239

12. Murein D,D-carboxypeptidase (murein5p3p) (periplasm) (MDDCP5pp), EC 3.4.16.4
   H2O + Two linked disacharide pentapeptide and tripeptide murein units (uncrosslinked, middle of chain) -> D-Alanine + Two linked disacharide tetrapeptide and tripeptide murein units (uncrosslinked, middle of chain)  (periplasm)
   Genes: NRG857_02875 or NRG857_15780 or NRG857_03775 or dacD
   MetaNetX MNXR143209

13. Murein polymerizing transglycosylase 2 (three linked units) (MPTG2)
   Two linked disacharide pentapeptide murein units (uncrosslinked, middle of chain) [periplasm] + Undecaprenyl-diphospho-N-acetylmuramoyl-(N-acetylglucosamine)-L-ala-D-glu-meso-2,6-diaminopimeloyl-D-ala-D-ala [cytosol] -> H+ [cytosol] + Three linked disacharide pentapeptide murein units (uncrosslinked, middle of chain) [periplasm] + Undecaprenyl diphosphate [cytosol]
   Genes: (mrcA and NRG857_05155) or (mrcB and NRG857_05155) or (NRG857_05155 and NRG857_12535)
   MetaNetX MNXR143250

14. Murein crosslinking transpeptidase 1A:(A2pm->D-ala) (periplasm) (MCTP2App)
   Three linked disacharide pentapeptide murein units (uncrosslinked, middle of chain) -> 2 D-Alanine + Three disacharide linked murein units (pentapeptide crosslinked tetrapeptide (A2pm->D-ala) tetrapeptide corsslinked tetrapeptide (A2pm->D-ala)) (middle of chain)  (periplasm)
   Genes: NRG857_00430 or NRG857_02890 or mrcA or mrcB
   MetaNetX MNXR143205

15. Murein D,D-carboxypeptidase (murein5px4px4p) (periplasm) (MDDCP2pp), EC 3.4.16.4
   H2O + Three disacharide linked murein units (pentapeptide crosslinked tetrapeptide (A2pm->D-ala) tetrapeptide corsslinked tetrapeptide (A2pm->D-ala)) (middle of chain) -> D-Alanine + Three disacharide linked murein units (tetrapeptide crosslinked tetrapeptide (A2pm->D-ala) & tetrapeptide corsslinked tetrapeptide (A2pm->D-ala)) (middle of chain)  (periplasm)
   Genes: NRG857_02875 or NRG857_15780 or NRG857_03775 or dacD
   MetaNetX MNXR143207